EC 3.2.1.21: beta-glucosidase (BRENDA) (part 13 of 32)
Reaction: Hydrolysis of terminal, non-reducing beta-D-glucosyl residues with release of beta-D-glucose

Protein in Aspergillus japonicus: studied in [Sanyal 1988, Decker 2000, Korotkova 2009]
Natural substrates and products in Aspergillus japonicus: 4-O-beta-D-glucopyranosyl-D-glucose + H2O -> beta-D-glucose + D-glucose (cellobiose) [Sanyal 1988]
Substrates and products in Aspergillus japonicus: (2-hydroxymethylphenyl)-beta-D-glucopyranoside + H2O -> 2-hydroxymethylphenol + beta-D-glucose (salicin) [Sanyal 1988]; (R)-alpha-[(6-O-beta-D-glucopyranosyl-beta-D-glucopyranosyl)oxy]benzeneacetonitrile + H2O -> HCN + ? (amygdalin) [Sanyal 1988]; 2-nitrophenyl beta-D-glucopyranoside + H2O -> 2-nitrophenol + D-glucopyranose [Sanyal 1988]; cellobiose + H2O -> 2 beta-D-glucose [Sanyal 1988]; methyl-beta-D-glucoside + H2O -> beta-D-glucose + methanol [Sanyal 1988]; 2-phenylethyl-beta-D-glucopyranoside + H2O -> 2-phenylethanol + beta-D-glucose (51% of activity with p-nitrophenyl-beta-D-glucopyranoside) [Decker 2000]; benzyl-beta-D-glucopyranoside + H2O -> benzyl alcohol + beta-D-glucose (17% of activity with p-nitrophenyl-beta-d-glucopyranoside) [Decker 2000]; cellobiose + H2O -> 2 beta-D-glucose (15-30% of activity with p-nitrophenyl-beta-d-glucopyranoside) [Decker 2000]; citronellyl-beta-D-glucopyranoside + H2O -> citronellol + beta-D-glucose (61.4% of activity with p-nitrophenyl-beta-D-glucopyranoside) [Decker 2000]; dodecyl-beta-D-glucopyranoside + H2O -> dodecanol + beta-D-glucose (15-30% of activity with p-nitrophenyl-beta-d-glucopyranoside) [Decker 2000]; gentiobiose + H2O -> 2 beta-D-glucose (91% of activity with p-nitrophenyl-beta-D-glucopyranoside) [Decker 2000]; geranyl-beta-D-glucopyranoside + H2O -> geraniol + beta-D-glucose (62.7% of activity with p-nitrophenyl-beta-D-glucopyranoside) [Decker 2000]; hexyl-beta-D-glucopyranoside + H2O -> hexanol + beta-D-glucose (15% of activity with p-nitrophenyl-beta-d-glucopyranoside) [Decker 2000]; laminaribiose + H2O -> 2 beta-D-glucose (67% of activity with p-nitrophenyl-beta-D-glucopyranoside) [Decker 2000]; octyl-beta-D-glucopyranoside + H2O -> octanol + beta-D-glucose (15% of activity with p-nitrophenyl-beta-d-glucopyranoside) [Decker 2000]; p-nitrophenyl-beta-D-glucopyranoside + H2O -> p-nitrophenol + beta-D-glucose [Decker 2000]; sophorose + H2O -> 2 beta-D-glucose (15-30% of activity with p-nitrophenyl-beta-d-glucopyranoside) [Decker 2000]; 4-nitrophenyl beta-D-glucopyranoside + H2O -> 4-nitrophenol + D-glucopyranose [Korotkova 2009]; alpha-sophorose + H2O -> beta-D-glucose [Korotkova 2009]; beta-gentiobiose + H2O -> beta-D-glucose [Korotkova 2009]; beta-glucan + H2O -> ? (low activity) [Korotkova 2009]; cellobiose + H2O -> 2 beta-D-glucose (the specific activity towards cellobiose is higher than towards 4-nitrophenyl-beta-D-glucopyranoside) [Korotkova 2009]
Substrates and products in Aspergillus japonicus: cellohexaose + H2O -> beta-D-glucose [Korotkova 2009]; cellopentaose + H2O -> 5 D-glucose [Korotkova 2009]; cellotetraose + 3 H2O -> 4 beta-D-glucose [Korotkova 2009]; cellotriose + H2O -> 3 D-glucose [Korotkova 2009]; laminaribiose + H2O -> 2 beta-D-glucose [Korotkova 2009]; laminarin + H2O -> beta-D-glucose + ? (low activity) [Korotkova 2009]; laminaritriose + 2 H2O -> 3 beta-D-glucose [Korotkova 2009]; no activity towards carboxymethylcellulose [Korotkova 2009]
Metals and ions in Aspergillus japonicus: Co2+ (slight stimulation) [Sanyal 1988]; Mn2+ (slight stimulation) [Sanyal 1988]
Inhibitors (-) in Aspergillus japonicus: D-glucono-1,5-lactone (competitive inhibition, Ki: 0.04 mM) [Sanyal 1988]; Hg2+ (strong inhibition at 1 mM) [Sanyal 1988]; nojirimycin bisulfite (competitive inhibition, Ki: 0.0018 mM) [Sanyal 1988]; p-chloromercuribenzoic acid (strong inhibition at 1.25 mM) [Sanyal 1988]; SDS (40% inhibition at 1%, w/v) [Sanyal 1988]; D-glucose [Decker 2000]; D-glucose (competitive inhibition) [Korotkova 2009]
Ki in Aspergillus japonicus: 9.2 mM for D-glucose (30°C, 5.0) [Decker 2000]; 2.73 mM for D-glucose (at pH 5.0 and 40°C) [Korotkova 2009]
KM in Aspergillus japonicus: 0.66 mM for amygdalin [Sanyal 1988]; 1.17 mM for 2-Nitrophenyl-beta-D-glucopyranoside [Sanyal 1988]; 2.17 mM for Salicin [Sanyal 1988]; 5.7 mM for cellobiose [Sanyal 1988]; 166.7 mM for methyl-beta-D-glucoside [Sanyal 1988]; 0.2 mM for p-nitrophenyl-beta-D-glucopyranoside (30°C, 5.0) [Decker 2000]; 1.16 mM for cellobiose (30°C, 5.0) [Decker 2000]; 0.6 mM for 4-nitrophenyl-beta-D-glucopyranoside (at pH 5.0 and 40°C) [Korotkova 2009]; 0.95 mM for cellobiose (at pH 5.0 and 40°C) [Korotkova 2009]
kcat in Aspergillus japonicus: 259 s-1 for 4-nitrophenyl-beta-D-glucopyranoside (at pH 5.0 and 40°C) [Korotkova 2009]; 350 s-1 for cellobiose (at pH 5.0 and 40°C) [Korotkova 2009]
Specific activity in Aspergillus japonicus: 27.5 µmol/min/mg [Sanyal 1988]; 3 µmol/min/mg (using carboxymethylcellulose as substrate, at pH 5.0 and 50°C) [Korotkova 2009]; 9 µmol/min/mg (using beta-glucan as substrate, at pH 5.0 and 50°C) [Korotkova 2009]; 32 µmol/min/mg (using laminarin as substrate, at pH 5.0 and 50°C) [Korotkova 2009]; 45 µmol/min/mg (using cellohexaose as substrate, at pH 5.0 and 40°C) [Korotkova 2009]; 46 µmol/min/mg (using cellopentaose as substrate, at pH 5.0 and 40°C) [Korotkova 2009]; 50 µmol/min/mg (using cellotetraose as substrate, at pH 5.0 and 40°C) [Korotkova 2009]; 69 µmol/min/mg (using cellotriose as substrate, at pH 5.0 and 40°C) [Korotkova 2009]; 72 µmol/min/mg (using alpha-sophorose as substrate, at pH 5.0 and 40°C) [Korotkova 2009]; 87 µmol/min/mg (using laminaritriose as substrate, at pH 5.0 and 40°C) [Korotkova 2009]; 105 µmol/min/mg (using 4-nitrophenyl-beta-D-glucopyranoside as substrate, at pH 5.0 and 40°C) [Korotkova 2009]; 124 µmol/min/mg (using cellobiose as substrate, at pH 5.0 and 40°C) [Korotkova 2009]; 147 µmol/min/mg (using beta-gentiobiose as substrate, at pH 5.0 and 40°C) [Korotkova 2009]; 169 µmol/min/mg (using laminaribiose as substrate, at pH 5.0 and 40°C) [Korotkova 2009]
Localisation in Aspergillus japonicus: extracellular [Sanyal 1988]
Source tissue in Aspergillus japonicus: cell culture [Sanyal 1988]
Post-translational modification in Aspergillus japonicus: glycoprotein [Decker 2000]
Subunits in Aspergillus japonicus: x * 121000, SDS-PAGE [Decker 2000]
Molecular weight in Aspergillus japonicus: 240000 Da (gel filtration) [Sanyal 1988]; 121000 Da (x * 121000, SDS-PAGE) [Decker 2000]; 120000 Da (SDS-PAGE) [Korotkova 2009]
pH optimum in Aspergillus japonicus: 5 [Sanyal 1988]; 4.5-5 (at 40°C) [Korotkova 2009]
pH range in Aspergillus japonicus: 3-7 (approx. 20% of maximal activity at pH 3.0, approx. 10% of maximal activity at pH 7.0) [Decker 2000]
Temperature optimum in Aspergillus japonicus: 65 °C [Sanyal 1988, Decker 2000]; 65 °C (at pH 5.0) [Korotkova 2009]
Temperature range in Aspergillus japonicus: 48-72 °C [Korotkova 2009]
pI in Aspergillus japonicus: 4.7 (isoelectric focusing) [Decker 2000]
Thermal stability in Aspergillus japonicus: 65 °C (half-life: 15 min at pH 7.0, at pH 5.0 no decline of activity) [Sanyal 1988]; 30-40 °C (stable at 30°C retaining 90% of the original activity for more than 24 h, after 3 h of incubation at 40°C the enzyme retains 50% of its activity, after 1 h of incubation at 50°C the enzyme retains 57% of its activity) [Korotkova 2009]
Purification in Aspergillus japonicus: to homogeneity, chromatography [Sanyal 1988]; ammonium sulfate precipitation, Source 15Q column chromatography, Biogel P4 gel filtration, and phenyl-Superose column chromatography [Korotkova 2009]
Names used in Aspergillus japonicus: J1 [Decker 2000]; beta-D-glucoside glucohydrolase [Korotkova 2009]

Protein in Penicillium decumbens: studied in [Mamma 2004, Singhania 2013]
Natural substrates and products in Penicillium decumbens: wheat bran + H2O -> ? [Singhania 2013]
Substrates and products in Penicillium decumbens: 4-nitrophenyl alpha-D-glucopyranoside + H2O -> 4-nitrophenol + D-glucose [Mamma 2004]; 4-nitrophenyl alpha-D-glucopyranoside + H2O -> 4-nitrophenol + D-glucose (6% of activity with p-nitrophenyl-beta-D-glucopyranoside) [Mamma 2004]; amygdalin + 2 H2O -> mandelonitrile + 2 beta-D-glucose (68% of activity with gentiobiose) [Mamma 2004]; amygdalin + 2 H2O -> mandelonitrile + 2 beta-D-glucose (80% of activity with gentiobiose) [Mamma 2004]; apigetrin + H2O -> beta-D-glucose + apigenin [Mamma 2004]; arbutin + H2O -> hydroquinol + beta-D-glucose (10% of activity with gentiobiose) [Mamma 2004]; arbutin + H2O -> hydroquinol + beta-D-glucose (8% of activity with gentiobiose) [Mamma 2004]; cellobiose + H2O -> 2 beta-D-glucose (28% of activity with gentiobiose) [Mamma 2004]; cellobiose + H2O -> 2 beta-D-glucose (74% of activity with gentiobiose) [Mamma 2004]; daidzin + H2O -> beta-D-glucose + daidzein [Mamma 2004]; gentiobiose + H2O -> 2 beta-D-glucose [Mamma 2004]; laminarin + H2O -> beta-D-glucose (39% of activity with gentiobiose) [Mamma 2004]; laminarin + H2O -> beta-D-glucose (54% of activity with gentiobiose) [Mamma 2004]; lichenan + H2O -> beta-D-glucose (23% of activity with gentiobiose) [Mamma 2004]; lichenan + H2O -> beta-D-glucose (47% of activity with gentiobiose) [Mamma 2004]; naringenin + H2O -> beta-D-glucose + naringenin [Mamma 2004]; p-nitrophenyl-beta-D-cellobioside + H2O -> p-nitrophenol + beta-D-glucose (17% of activity with p-nitrophenyl-beta-d-glucopyranoside) [Mamma 2004]; p-nitrophenyl-beta-D-cellobioside + H2O -> p-nitrophenol + beta-D-glucose (22% of activity with p-nitrophenyl-beta-D-glucopyranoside) [Mamma 2004]; p-nitrophenyl-beta-D-glucopyranoside + H2O -> p-nitrophenol + beta-D-glucose [Mamma 2004]; p-nitrophenyl-beta-D-xylopyranoside + H2O -> p-nitrophenol + beta-D-xylose (13% of activity with p-nitrophenyl-beta-D-glucopyranoside) [Mamma 2004]; p-nitrophenyl-beta-D-xylopyranoside + H2O -> p-nitrophenol + beta-D-xylose (14% of activity with p-nitrophenyl-beta-D-glucopyranoside) [Mamma 2004]; salicin + H2O -> salicyl alcohol + beta-D-glucose (36% of activity with gentiobiose) [Mamma 2004]; salicin + H2O -> salicyl alcohol + beta-D-glucose (81% of activity with gentiobiose) [Mamma 2004]; 4-nitrophenyl beta-D-glucopyranoside + H2O -> 4-nitrophenol + D-glucopyranose [Singhania 2013]
Inhibitors (-) in Penicillium decumbens: D-glucose (110 mM, more than 90% inhibition) [Mamma 2004]; glucono-delta-lactone (5.6 mM, more than 90% inhibition) [Mamma 2004]
Ki in Penicillium decumbens: 0.0005 mM for glucono-delta-lactone (40°C, pH 6.0) [Mamma 2004]; 0.0006 mM for glucono-delta-lactone (40°C, pH 6.0) [Mamma 2004]; 0.24 mM for D-glucose (40°C, pH 6.0) [Mamma 2004]; 0.29 mM for D-glucose (40°C, pH 6.0) [Mamma 2004]
KM in Penicillium decumbens: 0.007 mM for p-nitrophenyl-beta-D-glucopyranoside (40°C, pH 6.5) [Mamma 2004]; 0.013 mM for p-nitrophenyl-beta-D-glucopyranoside (40°C, pH 6.5) [Mamma 2004]; 0.11 mM for arbutin (40°C, pH 6.5) [Mamma 2004]; 0.13 mM for amygdalin (40°C, pH 6.5) [Mamma 2004]; 0.23 mM for arbutin (40°C, pH 6.5) [Mamma 2004]; 0.36 mM for gentiobiose (40°C, pH 6.5) [Mamma 2004]; 0.4 mM for cellobiose (40°C, pH 6.5) [Mamma 2004]; 0.4 mM for apigetrin (40°C, pH 6.5) [Mamma 2004]; 0.45 mM for naringenin (40°C, pH 6.5) [Mamma 2004]; 0.46 mM for Salicin (40°C, pH 6.5) [Mamma 2004]; 0.48 mM for cellobiose (40°C, pH 6.5) [Mamma 2004]; 0.49 mM for Salicin (40°C, pH 6.5) [Mamma 2004]; 0.54 mM for apigetrin (40°C, pH 6.5) [Mamma 2004]; 0.65 mM for daidzin (40°C, pH 6.5) [Mamma 2004]; 0.67 mM for naringenin (40°C, pH 6.5) [Mamma 2004]; 0.83 mM for gentiobiose (40°C, pH 6.5) [Mamma 2004]; 0.97 mM for daidzin (40°C, pH 6.5) [Mamma 2004]; 0.006 mM for 4-nitrophenyl beta-D-glucopyranoside (pH and temperature not specified in the publication) [Singhania 2013]
kcat in Penicillium decumbens: 0.03 s-1 for arbutin (40°C, pH 6.5) [Mamma 2004]; 0.1 s-1 for cellobiose (40°C, pH 6.5) [Mamma 2004]; 0.1 s-1 for Salicin (40°C, pH 6.5) [Mamma 2004]; 0.1 s-1 for arbutin (40°C, pH 6.5) [Mamma 2004]; 0.17 s-1 for apigetrin (40°C, pH 6.5) [Mamma 2004]; 0.19 s-1 for naringenin (40°C, pH 6.5) [Mamma 2004]; 0.2 s-1 for daidzin (40°C, pH 6.5) [Mamma 2004]; 0.36 s-1 for p-nitrophenyl-beta-D-glucopyranoside (40°C, pH 6.5) [Mamma 2004]; 0.4 s-1 for gentiobiose (40°C, pH 6.5) [Mamma 2004]; 0.4 s-1 for daidzin (40°C, pH 6.5) [Mamma 2004]; 0.5 s-1 for cellobiose (40°C, pH 6.5) [Mamma 2004]; 0.6 s-1 for naringenin (40°C, pH 6.5) [Mamma 2004]; 0.6 s-1 for gentiobiose (40°C, pH 6.5) [Mamma 2004]; 0.6 s-1 for apigetrin (40°C, pH 6.5) [Mamma 2004]; 0.7 s-1 for Salicin (40°C, pH 6.5) [Mamma 2004]; 1.5 s-1 for p-nitrophenyl-beta-D-glucopyranoside (40°C, pH 6.5) [Mamma 2004]
Specific activity in Penicillium decumbens: 3.15 µmol/min/mg [Mamma 2004]
Subunits in Penicillium decumbens: dimer (2 * 28000, SDS-PAGE) [Mamma 2004]; tetramer (4 * 115000, SDS-PAGE) [Mamma 2004]
Molecular weight in Penicillium decumbens: 28000 Da (2 * 28000, SDS-PAGE) [Mamma 2004]; 50000 Da (native-PAGE) [Mamma 2004]; 115000 Da (4 * 115000, SDS-PAGE) [Mamma 2004]; 460000 Da (native-PAGE) [Mamma 2004]
pH optimum in Penicillium decumbens: 7 [Mamma 2004]
Temperature optimum in Penicillium decumbens: 65 °C [Mamma 2004]; 75 °C [Mamma 2004]
Thermal stability in Penicillium decumbens: 70 °C (complete loss of activity after 1 h) [Mamma 2004]
Cloning in Penicillium decumbens: expressed in Trichoderma reesei [Singhania 2013]
Purification in Penicillium decumbens: ammonium sulfate, Q-Sepharose, DEAE-Toyopearl, t-Butyl [Mamma 2004]
Application in Penicillium decumbens: industry (beta-glucosidase is a key enzyme involved in sugar-enzyme platform for fuel ethanol production from lignocellulosic biomass) [Singhania 2013]
Names used in Penicillium decumbens: GI [Mamma 2004]; GII [Mamma 2004]; beta-D-glucoside glucohydrolase [Singhania 2013]; Bgl [Singhania 2013]

Protein in Thermus thermophilus: studied in [Dion 1999, Fourage 2001]; Q0GA07 [Nam 2010]; Q8GEB4 [Nguyen 2014]; bglT (Q9RA61) [Zeuner 2016]
Natural substrates and products in Thermus thermophilus: 2-O-beta-D-glucopyranosyl-D-glucopyranose + H2O -> beta-D-glucose + D-glucose (sophorose) [Dion 1999]; 3-O-beta-D-glucopyranosyl-D-glucopyranose + H2O -> beta-D-glucose + D-glucose (laminaribiose) [Dion 1999]; 3-O-beta-D-glucopyranosyl-D-glucopyranose + H2O -> beta-D-glucose + D-glucose (preference for beta-1,3-bonds) [Dion 1999]; 4-O-beta-D-galactopyranosyl-D-glucose + H2O -> beta-D-galactose + D-glucose (lactose) [Dion 1999]; 4-O-beta-D-glucopyranosyl-D-glucose + H2O -> beta-D-glucose + D-glucose (cellobiose) [Dion 1999]; 6-O-beta-D-glucopyranosyl-D-glucose + H2O -> beta-D-glucose + D-glucose (low activity) [Dion 1999]; 6-O-beta-D-glucopyranosyl-D-glucose + H2O -> beta-D-glucose + D-glucose (gentiobiose) [Dion 1999]; cellopentaose + 4 H2O -> 5 D-glucose [Dion 1999]; cellotetraose + 3 H2O -> 4 D-glucose [Dion 1999]; cellotriose + 2 H2O -> 3 D-glucose [Dion 1999]
Substrates and products in Thermus thermophilus: 2-nitrophenyl beta-D-galactopyranoside + H2O -> 2-nitrophenol + beta-D-galactopyranose [Dion 1999, Nam 2010]; 2-nitrophenyl beta-D-galactopyranoside 6-phosphate + H2O -> 2-nitrophenol + beta-D-galactopyranose 6-phosphate [Dion 1999]; 2-nitrophenyl beta-D-glucopyranoside + H2O -> 2-nitrophenol + D-glucopyranose [Dion 1999]; 2-nitrophenyl-beta-D-fucoside + H2O -> 2-nitrophenol + beta-D-fucose [Dion 1999]; 4-nitrophenyl beta-D-fucoside + 2-phenylethanol <=> 2-phenylethyl-beta-D-fucoside + 4-nitrophenol (best substrate for transglycolsylation reaction) [Dion 1999]; 4-nitrophenyl beta-D-fucoside + H2O -> 4-nitrophenol + beta-D-fucose [Dion 1999]; 4-nitrophenyl beta-D-galactoside + 2-phenylethanol <=> 2-phenylethyl beta-D-galactoside + 4-nitrophenol (transglycosylation reaction) [Dion 1999]; 4-nitrophenyl beta-D-galactoside + H2O -> 4-nitrophenol + beta-D-galactose [Dion 1999]; 4-nitrophenyl beta-D-glucopyranoside + H2O -> 4-nitrophenol + D-glucopyranose [Dion 1999, Nam 2010]; 4-nitrophenyl beta-D-glucoside + 2-phenylethanol <=> 2-phenylethyl-beta-D-glucoside + 4-nitrophenol (transglycosylation reaction) [Dion 1999]; 4-nitrophenyl beta-D-xylopyranoside + H2O -> 4-nitrophenol + beta-D-xylose (low activity) [Dion 1999]; cellobiose + H2O -> 2 beta-D-glucose [Dion 1999]; 4-nitrophenyl beta-D-fucopyranoside + H2O -> 4-nitrophenol + beta-D-fucopyranose [Nam 2010]; 4-nitrophenyl beta-D-galactopyranoside + H2O -> 4-nitrophenol + beta-D-galactopyranose [Nam 2010]; 4-nitrophenyl beta-D-lactopyranoside + H2O -> 4-nitrophenol + D-lactose [Nam 2010]; stevioside + H2O -> rubusoside + D-glucose (product: i.e. 13-O-beta-glucosyl-19-O-beta-D-glucosyl-steviol, the optimum rubusoside synthesis yield is 86% at 200 g/l with 1200 units lactase) [Nguyen 2014]; lactose + N,N'-diacetylchitobiose -> Gal-beta-(1->4)-GlcNAc-beta-(1->3)-Gal-beta-(1->4)-Glc + H2O [Zeuner 2016]; enzyme is able to catalyze formation of lacto-N-neotetraose, i.e. Gal-beta(1,4)-GlcNAc-beta(1,3)-Gal-beta(1,4)-Glc, from lactose and N,N'-diacetylchitobiose and of N-acetyllactosamine, i.e Gal-beta(1,4)-GlcNAc from N-acetylglucosamine and lactose. When compared with truncated beta-galactosidase BgaD-D from Bacillus circulans, and beta-glycosidase CelB from Pyrococcus furiosus, BgaD is the most potent transgalactosidase, but both BglT and CelB can catalyze formation of LNnT and LacNAc, with BglT giving higher yields than CelB [Zeuner 2016]; N-acetylglucosamine + lactose -> Gal-beta-(1->4)-GlcNAc + D-glucose (product: transgalactosylation reaction) [Zeuner 2016]
Substrates and products in Thermus thermophilus: the enzyme shows transglycosylase activities, the enzyme catalyze the transfer of beta-D-glucosyl and beta-D-fucosyl from the corresponding 4-nitrophenyl-beta-D-glycopyranosides to a hydroxyl group of glucose in the synthesis of beta-D-glucosyl-D-glucopyranoses and beta-Dfucosyl-D-glucopyranoses. The yields in disaccharides produced under conditions of non-initial velocity are very attractive and the formation of the beta(1-3) linked disaccharides is largely favored [Fourage 2001]
Inhibitors (-) in Thermus thermophilus: Tris (inhibitory effect) [Dion 1999]
KM in Thermus thermophilus: 0.09 mM for 4-nitrophenyl-beta-D-glucopyranoside [Dion 1999]; 0.16 mM for 4-nitrophenyl-beta-D-fucoside [Dion 1999]; 4 mM for cellobiose [Dion 1999]; 6.6 mM for 4-nitrophenyl-beta-D-galactoside [Dion 1999]; 0.05 mM for 4-nitrophenyl-beta-D-glucopyranoside (pH 5.4, 75°C) [Nam 2010]; 4.84 mM for 4-nitrophenyl-beta-D-galactopyranoside (pH 5.4, 75°C) [Nam 2010]; 6.05 mM for 2-nitrophenyl-beta-D-galactopyranoside (pH 5.4, 75°C) [Nam 2010]
kcat in Thermus thermophilus: 23 s-1 for 4-nitrophenyl-beta-D-glucopyranoside [Dion 1999]; 32.3 s-1 for 4-nitrophenyl-beta-D-glucopyranoside (pH 5.4, 75°C) [Nam 2010]; 167.4 s-1 for 4-nitrophenyl-beta-D-galactopyranoside (pH 5.4, 75°C) [Nam 2010]; 288.3 s-1 for 2-nitrophenyl-beta-D-galactopyranoside (pH 5.4, 75°C) [Nam 2010]
kcat/KM in Thermus thermophilus: 34.6 mM-1 s-1 for 4-nitrophenyl-beta-D-galactopyranoside (pH 5.4, 75°C) [Nam 2010]; 47.7 mM-1 s-1 for 2-nitrophenyl-beta-D-galactopyranoside (pH 5.4, 75°C) [Nam 2010]; 700.6 mM-1 s-1 for 4-nitrophenyl-beta-D-glucopyranoside (pH 5.4, 75°C) [Nam 2010]
Source tissue in Thermus thermophilus: genomic library [Dion 1999]
Subunits in Thermus thermophilus: monomer (1 * 48642, deduced from amino acid composition, SDS-PAGE) [Dion 1999]; monomer (gel filtration) [Nam 2010]; x * 53000, SDS-PAGE [Nguyen 2014]
Molecular weight in Thermus thermophilus: 48600 Da (gel filtration) [Dion 1999]; 48642 Da (1 * 48642, deduced from amino acid composition, SDS-PAGE) [Dion 1999]; 48660 Da (deduced from cDNA) [Nam 2010]; 53000 Da (x * 53000, SDS-PAGE) [Nguyen 2014]
pH optimum in Thermus thermophilus: 6.5-7 [Dion 1999]; 5.4 (optimal pH) [Nam 2010]; 7 (assay at) [Nam 2010]
Temperature optimum in Thermus thermophilus: 88 °C (for 4-nitrophenyl-beta-D-glucoside) [Dion 1999]; 75 °C (assay at) [Nam 2010]; 90 °C (optimal temperature) [Nam 2010]
pH stability in Thermus thermophilus: 6-7.5 (retaining more than 80% of the activity) [Dion 1999]
Thermal stability in Thermus thermophilus: 80 °C (stable up to) [Dion 1999]; 80 °C (enzyme shows high thermostability not losing its activity at 80°C for 2 h in 0.05 M Na-phosphate buffer of pH 6.8 with Tm of 100.0°C in 0.02 M Tris-HCl buffer of pH 8.2) [Nam 2010]; 80 °C (half-life 280 min) [Zeuner 2016]; 90 °C (half-life 205 min) [Zeuner 2016]; 95 °C (half-life 11 min) [Zeuner 2016]
Cloning in Thermus thermophilus: expression in Escherichia coli [Dion 1999, Zeuner 2016]; expressed in Escherichia coli [Nam 2010]; expressed in Escherichia coli BL21(DE3)pLyS cells [Nguyen 2014]; overexpressed in Escherichia coli [Fourage 2001]
Purification in Thermus thermophilus: to homogeneity, recombinant enzyme [Dion 1999]; using gel filtration and ion-exchange chromatography [Nam 2010]; Ni-NTA column chromatography [Nguyen 2014]
Application in Thermus thermophilus: synthesis (the enzyme can constitute a valuable biocatalyst for the synthesis of disaccharides involving beta(1-3) linked disaccharide structures as, for example, Bifidus factors) [Fourage 2001]
Names used in Thermus thermophilus: beta-glucosidase [Nam 2010]; KNOUC202beta-gly [Nam 2010]; beta-GLYPI [Nguyen 2014]; lactase [Nguyen 2014]; BglT [Zeuner 2016]

Protein in Rasamsonia emersonii: studied in [Coughlan 1988, Singhania 2013]; Q8TGI8 (gene cel3a) [Murray 2004]; Q8TGI8 [Gudmundsson 2016]
Natural substrates and products in Rasamsonia emersonii: 4-O-beta-D-glucopyranosyl-D-glucose + H2O <=> beta-D-glucose + D-glucose (cellobiose; product: additional product: cellotriose by transglycosylation activity) [Coughlan 1988]; cellobiose + H2O -> 2 beta-D-glucose [Singhania 2013]
Substrates and products in Rasamsonia emersonii: 4-nitrophenyl beta-D-glucopyranoside + H2O -> 4-nitrophenol + beta-D-glucose [Murray 2004]; cellobiose + H2O -> 2 D-glucose [Murray 2004, Gudmundsson 2016]; cellooligosaccharides + H2O -> beta-D-glucose [Murray 2004]; substrate specificity, barley glucan and 4-nitrophenyl beta-cellobioside are poor substrates, no activity with lactose, carboxy methyl cellulose, xyloglucan, and lichenan, the enzyme is a specific beta-glucosidase and does not show beta-galactosidase activity, but it shows additional glucosyl transferase activity producing cellobiose from D-glucose and cellotetrose from cellobiose [Murray 2004]; salicin + H2O -> saligenin + D-glucose [Murray 2004]; 2-chloro-4-nitrophenyl beta-D-glucopyranoside + H2O -> 2-chloro-4-nitrophenol + D-glucose [Gudmundsson 2016]; 2-chloro-4-nitrophenyl-beta-D-glucopyranoside + H2O -> 2-chloro-4-nitrophenol + D-glucose [Gudmundsson 2016]; 4-nitrophenyl beta-D-glucopyranoside + H2O -> 4-nitrophenol + D-glucose [Gudmundsson 2016]; cellotriose + 2 H2O -> 3 D-glucose [Gudmundsson 2016]; enzyme shows a preference for disaccharide substrates over longer glucooligosaccharides [Gudmundsson 2016]
Inhibitors (-) in Rasamsonia emersonii: D-glucose (competitive inhibition) [Murray 2004]; D-glucose [Singhania 2013]
Ki in Rasamsonia emersonii: 0.254 mM for D-glucose (pH 5.0, 72°C) [Murray 2004]; 0.254 mM for D-glucose (pH and temperature not specified in the publication) [Singhania 2013]
KM in Rasamsonia emersonii: 0.13 mM for 4-nitrophenyl beta-D-glucopyranoside (pH 5.0, 72°C, recombinant enzyme) [Murray 2004]; 0.39 mM for cellotriose (pH 5.0, 37°C) [Gudmundsson 2016]; 0.4 mM for 4-nitrophenyl beta-D-glucopyranoside (pH 5.0, 37°C) [Gudmundsson 2016]; 0.4 mM for 2-chloro-4-nitrophenyl-beta-D-glucopyranoside (pH 5.0, 37°C) [Gudmundsson 2016]; 0.4 mM for 2-chloro-4-nitrophenyl beta-D-glucopyranoside (pH 5.0, 37°C) [Gudmundsson 2016]; 0.78 mM for cellobiose (pH 5.0, 37°C) [Gudmundsson 2016]
kcat in Rasamsonia emersonii: 2226 s-1 for 4-nitrophenyl beta-D-glucopyranoside (pH 5.0, 72°C, recombinant enzyme) [Murray 2004]; 0.72 s-1 for cellotriose (pH 5.0, 37°C) [Gudmundsson 2016]; 5.4 s-1 for 4-nitrophenyl beta-D-glucopyranoside (pH 5.0, 37°C) [Gudmundsson 2016]; 5.5 s-1 for cellobiose (pH 5.0, 37°C) [Gudmundsson 2016]; 14 s-1 for 2-chloro-4-nitrophenyl-beta-D-glucopyranoside (pH 5.0, 37°C) [Gudmundsson 2016]; 14 s-1 for 2-chloro-4-nitrophenyl beta-D-glucopyranoside (pH 5.0, 37°C) [Gudmundsson 2016]; 55 s-1 for cellobiose (pH 5.0, 37°C) [Gudmundsson 2016]
kcat/KM in Rasamsonia emersonii: 1.9 mM-1 s-1 for cellotriose (pH 5.0, 37°C) [Gudmundsson 2016]; 7.1 mM-1 s-1 for cellobiose (pH 5.0, 37°C) [Gudmundsson 2016]; 14 mM-1 s-1 for 4-nitrophenyl beta-D-glucopyranoside (pH 5.0, 37°C) [Gudmundsson 2016]; 36 mM-1 s-1 for 2-chloro-4-nitrophenyl-beta-D-glucopyranoside (pH 5.0, 37°C) [Gudmundsson 2016]; 36 mM-1 s-1 for 2-chloro-4-nitrophenyl beta-D-glucopyranoside (pH 5.0, 37°C) [Gudmundsson 2016]
Specific activity in Rasamsonia emersonii: 482.8 µmol/min/mg (purified recombinant enzyme) [Murray 2004]
Localisation in Rasamsonia emersonii: extracellular (3 forms, beta-glucosidase I-III) [Coughlan 1988]; intracellular (beta-glucosidase IV) [Coughlan 1988]; intracellular [Murray 2004]
Source tissue in Rasamsonia emersonii: cell culture (3 different forms in the culture filtrate, 1 form intracellular) [Coughlan 1988]
Post-translational modification in Rasamsonia emersonii: glycoprotein (17 potental N-glycosylation sites) [Murray 2004]; glycoprotein (protein is highly N-glycosylated) [Gudmundsson 2016]; glycoprotein (crystallization data) [Gudmundsson 2016]
Subunits in Rasamsonia emersonii: dimer (2 * 130000, recombinant enzyme, SDS-PAGE) [Murray 2004]; secondary structure prediction and homology molecular modeling [Murray 2004]; dimer (crystallization data) [Gudmundsson 2016]; dimer (gel filtration and crystallization data) [Gudmundsson 2016]
Molecular weight in Rasamsonia emersonii: 45700 Da (beta-glucosidase III) [Coughlan 1988]; 57600 Da (beta-glucosidase IC, gel filtration) [Coughlan 1988]; 100000 Da (beta-glucosidase II, gel filtration) [Coughlan 1988]; 135000 Da (beta-glucosidase I, gel filtration) [Coughlan 1988]; 130000 Da (2 * 130000, recombinant enzyme, SDS-PAGE) [Murray 2004]; 260000 Da (native PAGE and gel filtration, recombinant enzyme) [Murray 2004]
pH optimum in Rasamsonia emersonii: 4 (assay at) [Murray 2004]
Temperature optimum in Rasamsonia emersonii: 71.5 °C [Murray 2004]
Temperature range in Rasamsonia emersonii: 40-80 °C [Murray 2004]
pI in Rasamsonia emersonii: 3.6 (isoelectric focusing, recombinant enzyme) [Murray 2004]
Thermal stability in Rasamsonia emersonii: 65 °C (recombinant enzyme, half-life is 62 min) [Murray 2004]; 75 °C (recombinant enzyme, half-life is 18 min) [Murray 2004]; 80 °C (the recombinant enzyme retains 30% of maximal activity after 25 min) [Murray 2004]; 71.5 °C (the enzyme is thermostable active at 71.5°C) [Singhania 2013]; 87.3 °C (melting temperature) [Gudmundsson 2016]
Crystal structure in Rasamsonia emersonii: to 0.98 A resolution. Enzyme is a highly N-glycosylated three-domain dimeric protein [Gudmundsson 2016]; to 2.2 A resolution. Enzyme is a highly N-glycosylated three-domain dimeric protein [Gudmundsson 2016]
Cloning in Rasamsonia emersonii: gene cel3a, DNA and amino acid sequence determination and analysis, subcloning and expression in Escherichia coli, expression in Trichoderma reesei [Murray 2004]; expressed in Trichoderma reesei [Singhania 2013]; expression in Hypocrea jecorina [Gudmundsson 2016]
Purification in Rasamsonia emersonii: to homogeneity, chromatography steps, beta-glucosidases I, III and IV [Coughlan 1988]; recombinant enzyme 24fold from Trichoderma reesei strain Rut-C30 by ultrafiltration, two steps of gel filtration, and ion exchange chromatography [Murray 2004]
Application in Rasamsonia emersonii: industry (beta-glucosidase is a key enzyme involved in sugar-enzyme platform for fuel ethanol production from lignocellulosic biomass) [Singhania 2013]; degradation (enzyme shows increased thermal stability and saccharification yield on pretreated corn stover compared with Hypocrea jecorina Cel3A) [Gudmundsson 2016]
Names used in Rasamsonia emersonii: Cel3A [Murray 2004, Gudmundsson 2016]; beta-D-glucoside glucohydrolase [Singhania 2013]; Bgl [Singhania 2013]

References:
[Dion 1999] Dion, M.; Fourage, L.; Hallet, J.N.; Colas, B. Cloning and expression of a beta-glycosidase gene from Thermus thermophilus. Sequence and biochemical characterization of the encoded enzyme (1999), Glycoconj. J., 16, 27-37.
[Coughlan 1988] Coughlan, M.P.; McHale, A. Purification of beta-D-glucoside glucohydrolases of Talaromyces emersonii (1988), Methods Enzymol., 160, 437-443.
[Sanyal 1988] Sanyal, A.; Kundu, R.K.; Dube, S.; Dube, D.S. Extracellular cellulolytic enzyme system of Aspergillus japonicus: 2. Purification and characterization of an inducible extracellular beta-glucosidase (1988), Enzyme Microb. Technol., 10, 91-99.
[Decker 2000] Decker, C.H.; Visser, J.; Schreier, P. beta-Glucosidases from five black Aspergillus species: Study of their physico-chemical and biocatalytic properties (2000), J. Agric. Food Chem., 48, 4929-4936.
[Mamma 2004] Mamma, D.; Hatzinikolaou, D.G.; Christakopoulos, P. Biochemical and catalytic properties of two intracellular beta-glucosidases from the fungus Penicillium decumbens active on flavonoid glucosides (2004), J. Mol. Catal. B, 27, 183-190.
[Murray 2004] Murray, P.; Aro, N.; Collins, C.; Grassick, A.; Penttilae, M.; Saloheimo, M.; Tuohy, M. Expression in Trichoderma reesei and characterisation of a thermostable family 3 beta-glucosidase from the moderately thermophilic fungus Talaromyces emersonii (2004), Protein Expr. Purif., 38, 248-257.
[Korotkova 2009] Korotkova, O.G.; Semenova, M.V.; Morozova, V.V.; Zorov, I.N.; Sokolova, L.M.; Bubnova, T.M.; Okunev, O.N.; Sinitsyn, A.P. Isolation and properties of fungal beta-glucosidases (2009), Biochemistry, 74, 569-577.
[Nam 2010] Nam, E.S.; Kim, M.S.; Lee, H.B.; Ahn, J.K. Beta-glycosidase of Thermus thermophilus KNOUC202: gene and biochemical properties of the enzyme expressed in Escherichia coli (2010), Appl. Biochem. Microbiol., 46, 515-524.
[Singhania 2013] Singhania, R.R.; Patel, A.K.; Sukumaran, R.K.; Larroche, C.; Pandey, A. Role and significance of beta-glucosidases in the hydrolysis of cellulose for bioethanol production (2013), Biores. Technol., 127, 500-507.
[Nguyen 2014] Nguyen, T.T.; Jung, S.J.; Kang, H.K.; Kim, Y.M.; Moon, Y.H.; Kim, M.; Kim, D. Production of rubusoside from stevioside by using a thermostable lactase from Thermus thermophilus and solubility enhancement of liquiritin and teniposide (2014), Enzyme Microb. Technol., 64-65, 38-43.
[Zeuner 2016] Zeuner, B.; Nyffenegger, C.; Mikkelsen, J.D.; Meyer, A.S. Thermostable beta-galactosidases for the synthesis of human milk oligosaccharides (2016), N. Biotechnol., 33, 355-60.
[Gudmundsson 2016] Gudmundsson, M.; Hansson, H.; Karkehabadi, S.; Larsson, A.; Stals, I.; Kim, S.; Sunux, S.; Fujdala, M.; Larenas, E.; Kaper, T.; Sandgren, M. Structural and functional studies of the glycoside hydrolase family 3 beta-glucosidase Cel3A from the moderately thermophilic fungus Rasamsonia emersonii (2016), Acta Crystallogr. Sect. D, 72, 860-870 .
[Fourage 2001] Fourage, L.; Colas, B. Synthesis of beta-D-glucosyl- and beta-D-fucosyl-glucoses using beta-glycosidase from Thermus thermophilus (2001), Appl. Microbiol. Biotechnol., 56, 406-410 .